Organism: Homo sapiens
Source: miRTarBase
Content: experimentally tested microRNA to target interactions; genes are those of the organism named

Repressed targets with strong evidence (1):
- ZNF587 (zinc finger protein 587): Luciferase reporter assay, Western blotting, qRT-PCR, Immunohistochemistry (IHC), Immunofluorescence, Flow cytometry (site UAGGUGGCAUGAUUUCGGCUCA); PMID 34670480

Weak evidence from HITS-CLIP, PMID 23313552 (27):
CCDC38 TXNDC16 WDR20 C5AR2 CHST6 SLC27A1 ZNF101 DOCK7 FAM234B ZNF749 PPIL6 PRR13 BRMS1L EMC1 RAB33B TFDP2 GLG1 IRAK1BP1 ZBTB8B B3GALNT2 SCAI TAPBP ZMYM1 ZYG11A PDK3
STK4 SCARF1

Weak evidence from HITS-CLIP, PMID 23706177 (19):
COX18, MRPS10, TMEM154, TRIM68, SCAMP4, ZNF383, B4GALT7, RPL27A, GSR, THBS1, CEP20, LRTOMT, SIAE, VHLL, PABPC1, RLIM, MTX3, SCN3B, TVP23C

Weak evidence from HITS-CLIP, PMID 23824327 (6):
EPB41, LIN9, FUS, ZBTB3, ATAT1, GRWD1

Weak evidence from HITS-CLIP, PMID 27418678 (2):
ABCB7, TRIP10

Weak evidence from HITS-CLIP, PMID 28735896 (1):
APLN

Weak evidence from PAR-CLIP, PMID 20371350 (5):
ATP6V1B1, TAF8, LETMD1, RAP1GAP2, SLC35E2A

Weak evidence from PAR-CLIP, PMID 21572407 (7):
SYAP1, MRO, DUSP28, SENP5, CLEC7A, NUP155, OTUD7B

Weak evidence from PAR-CLIP, PMID 23446348 (22):
- ATM (ATM serine/threonine kinase)
- ATXN3 (ataxin 3)
- CEP78 (centrosomal protein 78)
- CLDN19 (claudin 19)
- COX19 (cytochrome c oxidase assembly factor COX19)
- DFFA (DNA fragmentation factor subunit alpha)
- DRAXIN (dorsal inhibitory axon guidance protein)
- FAAH (fatty acid amide hydrolase)
- GABPB1 (GA binding protein transcription factor subunit beta 1)
- IRGQ (immunity related GTPase Q)
- ITPK1 (inositol-tetrakisphosphate 1-kinase)
- KCNK6 (potassium two pore domain channel subfamily K member 6)
- LAMP2 (lysosome associated membrane protein 2)
- MIOX (myo-inositol oxygenase)
- NCKIPSD (NCK interacting protein with SH3 domain)
- NT5C2 (5'-nucleotidase, cytosolic II)
- PBLD (phenazine biosynthesis like protein domain containing)
- SLC16A10 (solute carrier family 16 member 10)
- TRIM66 (tripartite motif containing 66)
- TRUB2 (TruB pseudouridine synthase family member 2)
- ZNF100 (zinc finger protein 100)
- ZNF44 (zinc finger protein 44)

Weak evidence from PAR-CLIP, PMID 23592263 (49):
- AVL9 (AVL9 cell migration associated)
- BAZ2B (bromodomain adjacent to zinc finger domain 2B)
- BPTF (bromodomain PHD finger transcription factor)
- C3 (complement C3)
- CCND1 (cyclin D1)
- CCSER2 (coiled-coil serine rich protein 2)
- CDCP1 (CUB domain containing protein 1)
- CEP97 (centrosomal protein 97)
- CLCC1 (chloride channel CLIC like 1)
- CLSPN (claspin)
- CXCL16 (C-X-C motif chemokine ligand 16)
- CYP2B6 (cytochrome P450 family 2 subfamily B member 6)
- CYP2C19 (cytochrome P450 family 2 subfamily C member 19)
- DISC1 (DISC1 scaffold protein)
- EPB41L1 (erythrocyte membrane protein band 4.1 like 1)
- EXOSC2 (exosome component 2)
- FKBP5 (FKBP prolyl isomerase 5)
- FRMD8 (FERM domain containing 8)
- GNS (glucosamine (N-acetyl)-6-sulfatase)
- GPR75 (G protein-coupled receptor 75)
- GPX1 (glutathione peroxidase 1)
- HERPUD1 (homocysteine inducible ER protein with ubiquitin like domain 1)
- IFNAR1 (interferon alpha and beta receptor subunit 1)
- IFNLR1 (interferon lambda receptor 1)
- KIAA1586 (KIAA1586)
- MARVELD2 (MARVEL domain containing 2)
- NCKAP1 (NCK associated protein 1)
- NLRP9 (NLR family pyrin domain containing 9)
- OPA3 (outer mitochondrial membrane lipid metabolism regulator OPA3)
- OTULINL (OTU deubiquitinase with linear linkage specificity like)
- PGAM5 (PGAM family member 5, mitochondrial serine/threonine protein phosphatase)
- PTPRF (protein tyrosine phosphatase receptor type F)
- RDH13 (retinol dehydrogenase 13)
- SLC33A1 (solute carrier family 33 member 1)
- SLC35F6 (solute carrier family 35 member F6)
- SNRPD1 (small nuclear ribonucleoprotein D1 polypeptide)
- SRRD (SRR1 domain containing)
- SSBP2 (single stranded DNA binding protein 2)
- SVOP (SV2 related protein)
- TIFA (TRAF interacting protein with forkhead associated domain)
- TIMM8A (translocase of inner mitochondrial membrane 8A)
- TMEM239 (transmembrane protein 239)
- TNFRSF13C (TNF receptor superfamily member 13C)
- TPM3 (tropomyosin 3)
- TRIM72 (tripartite motif containing 72)
- ZNF264 (zinc finger protein 264)
- ZNF451 (zinc finger protein 451)
- ZNF490 (zinc finger protein 490)
- ZNF70 (zinc finger protein 70)

Weak evidence from PAR-CLIP, PMID 24398324 (3):
- PTGR3 (prostaglandin reductase 3)
- MDM2 (MDM2 proto-oncogene)
- NRAS (NRAS proto-oncogene, GTPase)

Weak evidence from PAR-CLIP, PMID 26701625 (57):
ADGRG1, AMD1, AP3S2, ARPIN-AP3S2, C11orf98, CASTOR2, CBS, CD226, CD3G, CDKN1A, CHST1, CLUH, CNNM3, FAHD1, FBXW8, GCM1, HCAR1, IGF2R, LILRA2, METTL2B, MNT, MRPL44, MTMR10, NANP, NONO,
NPAP1, NUGGC, ODAPH, PCNP, PIGO, PLEKHG5, RAD51, RSBN1L, SCML2, SKI, SLC36A2, SLC5A5, SLC7A1, SLC9A7, SLX4, SRSF1, TCTN2, TRAF6, TRIM6, TRMT9B, TSPAN31, TSPYL1, TYRO3, UQCC3, USP22,
YWHAZ, ZNF317, ZNF556, ZNF570, ZNF726, ZNF835, ZSCAN22

Weak evidence from PAR-CLIP, PMID 27292025 (114):
BTLA, CAND1, FECH, TGS1, CRCP, ZDHHC24, GDPGP1, ETV7, TAT, NUDT19, VENTX, ADA2, MYOM2, AGAP9, SLC30A10, IHO1, ZNF560, C1GALT1C1, TMEM169, ULBP3, IMP4, MOCS3, ATP1B4, RDH10, RNF11,
PTGR2, SNTB2, DCPH1, TSPAN14, WFDC8, LPP, BPNT1, ABCG8, SHMT1, MMS22L, DENND2C, GLP2R, DDX19B, SPTLC3, STAT2, EFCAB11, FOXP4, PLXNA3, ATP6V0A2, AQP6, ARL5A, H2AC11, MXI1, POP5, TBX20,
SLC25A15, DSN1, ASPA, SPATS2L, RANBP6, ZNF641, PDZD8, ESF1, STEAP2, NKAP, LAT2, TBCCD1, MRNIP, NOL9, TMEM170A, PGPEP1, ARPIN, EIF5A2, NPR1, RAB22A, CARD6, XTBD1, LPIN3, SSR1, HOOK3,
TMEM91, FYTTD1, ZNF607, ATP5F1A, ITGAX, DENND6B, TRMO, HSD17B12, EVC, RBMS2, MTPAP, S100A16, VPS53, GJC1, HELZ, CLN8, ARGFX, UTP11, GGCX, KIF3A, HFE, ABCF3, PSMD12, MED29, LYZ,
BLOC1S5, RAP2B, OR2A4, RNF125, SFXN2, HACE1, FOXK1, TRIM45, CPM, GNPTG, LHPP, TXNL4B, MRRF, CEP43

microRNA: hsa-miR-4537
